A compound

## Properties
* Formula: C20H28O3
* Exact mass: 316.2038
* Mol weight: 316.43

## Reactions
* ent-7alpha-Hydroxykaur-16-en-19-oic acid + [Reduced NADPH---hemoprotein reductase] + Oxygen <=> this compound + [Oxidized NADPH---hemoprotein reductase] + 2 H2O (R06295, EC 1.14.14.107)
* this compound + [Reduced NADPH---hemoprotein reductase] + Oxygen <=> Gibberellin A12 + [Oxidized NADPH---hemoprotein reductase] + H2O (R06297, EC 1.14.14.107)
* this compound <=> Gibberellin A53 aldehyde (R06328)
* this compound <=> Gibberellin A14 aldehyde (R06341)

## Pathways
* Diterpenoid biosynthesis (map00904)
* Biosynthesis of plant hormones (map01070)
* Metabolic pathways (map01100)
* Biosynthesis of secondary metabolites (map01110)

## Modules
* Gibberellin A12 biosynthesis, plants, GAPP => GA12 (M00927)
* Gibberellin A1 biosynthesis, GGPP => GA1 (M00929)

## Classification
* Lipids > PR  Prenol lipids > PR01 Isoprenoids > PR0104 C20 isoprenoids (diterpenes) > PR010417 Gibberellins
* Phytochemical compounds > Terpenoids > Diterpenoids (C20) > Gibberellins

This compound is Gibberellin A12 aldehyde.
KEGG compound C06093

## Cross-references
* CAS: 19436-07-8
* PubChem: 8359
* ChEBI: 15610 181385
* LIPIDMAPS: LMPR0104170040
* KNApSAcK: C00000886
* J-GLOBAL: J555.881F
